Familial osteochondritis dissecans
KEGG disease H00448
Also called: Osteochondritis dissecans, short stature, and early-onset osteoarthritis
Category: Musculoskeletal disease

Osteochondritis dissecans is defined as a separation of articular cartilage and subchondral bone from the joint surface, affecting the knee, ankle and elbow joints. The disease is caused by heterozygous missense mutation in Aggrecan (ACAN) which is a major cartilage component.

## Genes
  ACAN (aggrecan)

## Classification
  Human diseases in ICD-11 classification > 15 Diseases of the musculoskeletal system or connective tissue > Osteopathies or chondropathies > FB82  Chondropathies

## Cross-references
  ICD-11: FB82.1
  MeSH: D010008
  OMIM: 165800

## References
  Stattin EL et al. Familial osteochondritis dissecans associated with early osteoarthritis and disproportionate short stature. Osteoarthritis Cartilage 16:890-6 (2008) doi:10.1016/j.joca.2007.11.009
  Stattin EL et al. A missense mutation in the aggrecan C-type lectin domain disrupts extracellular matrix interactions and causes dominant familial osteochondritis dissecans. Am J Hum Genet 86:126-37 (2010) doi:10.1016/j.ajhg.2009.12.018
